Reaction: H2O + 8-oxo-GDP <-> Phosphate + 8-oxo-GMP (SABIO-RK)

Escherichia coli: 8-oxo-dGTP diphosphatase (EC 3.6.1.55), mutT (P08337). Source: Multiple enzyme activities of Escherichia coli MutT protein for sanitization of DNA and RNA precursor pools (PMID 15850400).
  H2O + 8-oxo-GDP => Phosphate + 8-oxo-GMP; cofactor Mg2+; rate law Michaelis-Menten; recombinant; pH 8, 30 °C; Vmax 8e-05 mol s^-1 g^-1, concentration(8-oxo-GDP) 5e-08 to 4e-06 M, concentration(Mg2+) 0.008 M, Km(8-oxo-GDP) 4.5e-08 M, Vmax/Km(8-oxo-GDP) 1833 l g^-1 s^-1
Homo sapiens: 8-oxo-dGDP phosphatase (EC 3.6.1.58), NUDT18 (Q6ZVK8). Source: Human MTH3 (NUDT18) protein hydrolyzes oxidized forms of guanosine and deoxyguanosine diphosphates: comparison with MTH1 and MTH2 (PMID 22556419).
  8-oxo-GDP + H2O => Phosphate + 8-oxo-GMP; rate law Michaelis-Menten; recombinant; pH 8, 30 °C; Vmax 4.1e-06 ± 8.167e-07 mol s^-1 g^-1, Vmax/Km(8-oxo-GDP) 0.3733 ± 0.2817 l g^-1 s^-1, concentration(unknown compound) 1e-08 g, Km(8-oxo-GDP) 1.17e-05 ± 2.9e-06 M, concentration(8-oxo-GDP) 2.2e-06 to 2e-05 M